Factors affecting DNA repair outcomes of Cas9-induced DSBs
DNA repair pathway choices in CRISPR-Cas9 mediated genome editing. Chaoyou Xue, et al. Trends Genet. ;37(7):639-656. PMC8187289, F3

(A) DSB repair pathways during the cell cycle. cNHEJ is active throughout the cell cycle (black circle). MMEJ and HDR can only be employed in S/G2 phases (green circle). (B) In the absence of a template guided repair mechanism editing outcomes are significantly affected by the target site sequence. MMEJ efficiency and the pattern of DNA small deletions are dependent upon the presence of microhomologies within the first 10 bp from the DSB end. 1–2 bp insertions/deletions through cNHEJ is affected by the nucleotide at the 4th position upstream from the PAM. (C) Nucleosomes can potentially block Cas9 access to target site, although the site can be exposed through nucleosome breathing or by a nucleosome remodeler. Compacted heterochromatin promotes HR, MMEJ, and SSA, while cNHEJ is preferred in euchromatin. (D) Homology-directed repair (HDR) with ssDNA or dsDNA donor templates. Double-stranded DNA donor templated repair (DSTR) occurs mainly through HR and single-stranded DNA donor templated repair (SSTR) occurs mainly through SSA and SDSA. Asymmetric HDR can arise when one end is repaired through HR, while the other end is repaired through cNHEJ or MMEJ. With ssDNA, the end that is complementary to the 3’ end of ssDNA templates is repaired through SSA/SDSA, while how the other end is repaired is unknown. The repair of the other end through MMEJ generates asymmetric HDR which displays a bias directionality with respect to the orientation of the ssDNA templates.
